Nalidixic Acid
Sus scrofa, Comparative Toxicogenomics Database, MeSH D009268

Effects on cell and tissue processes:
- [deoxynivalenol affects regulation of metabolic process] which results in decreased abundance of Nalidixic Acid, in Serum (PMID 35307453)
